Activation, Juvenile hormone receptor
Key event 1205, AOP-Wiki

Level of organisation: Molecular
Cell type: eukaryotic cell
Component: process signaling (GO:0023052), object juvenile hormone (CHEBI:24943), action increased
Downstream events: Induction, Doublesex1 gene

Part of:
- Juvenile hormone receptor agonism leading to male offspring induction associated population decline (AOP 201, as molecular initiating event)